Organisms with evidence: not recorded in this copy
Source: MetaCyc
The source copy stores no step order; order and directions below are inferred from shared metabolites.

Steps:
1. 3-chlorobenzoate + NADH + H+ + oxygen => 3-chloro-3,5-cyclohexadiene-l,2-diol-1-carboxylate + NAD+ (EC 1.14.12.-)
   enzyme: 3-chlorobenzoate hydroxylase, gene not recorded (protein benzoate 1,2-dioxygenase hydroxylase β subunit + benzoate 1,2-dioxygenase hydroxylase α subunit + benzoate 1,2-dioxygenase electron transfer subunit)
   enzyme: 3-chlorobenzoate 1,2-dioxygenase, encoded by benC, benA, benB
2. 3-chloro-3,5-cyclohexadiene-l,2-diol-1-carboxylate + NAD+ => 3-chlorocatechol + CO2 + NADH (EC 1.3.1.-)
   enzyme: 3-chloro-3,5-cyclohexadiene-l,2-diol-1-carboxylate:NAD+ oxidoreductase (decarboxylating), encoded by benD (Q0KAB0)
3. 3-chlorobenzoate + NADH + H+ + oxygen => 5-chloro-3,5-cyclohexadiene-l,2-diol-1-carboxylate + NAD+ (EC 1.14.12.-)
   enzyme: 3-chlorobenzoate,NADH:oxygen oxidoreductase (1,2-hydroxylating), gene not recorded (protein benzoate 1,2-dioxygenase hydroxylase β subunit + benzoate 1,2-dioxygenase hydroxylase α subunit + benzoate 1,2-dioxygenase electron transfer subunit)
   enzyme: 3-chlorobenzoate 1,2-dioxygenase, encoded by benC, benA, benB
4. 5-chloro-3,5-cyclohexadiene-l,2-diol-1-carboxylate + NAD+ => 4-chlorocatechol + CO2 + NADH (EC 1.3.1.-)
   enzyme: 5-chloro-3,5-cyclohexadiene-l,2-diol-1-carboxylate:NAD+ oxidoreductase (decarboxylating), encoded by benD (Q0KAB0)

Genes (4): benC, benA, benB, benD

Pathway name: 3-chlorobenzoate degradation I (via chlorocatechol)

Identifier: PWY-6088
Pathway class: 3-Chlorobenzoate Degradation
Expected taxonomic range: Bacteria
